A KEGG ortholog group

## Reactions catalysed
* H2O + beta-D-Glucuronoside <=> D-Glucuronate + Alcohol (R01478)

## Pathways
* Pentose and glucuronate interconversions (map00040)
* Ascorbate and aldarate metabolism (map00053)
* Metabolic pathways (map01100)
* Longevity regulating pathway (map04211)
* Parathyroid hormone synthesis, secretion and action (map04928)
* Endocrine and other factor-regulated calcium reabsorption (map04961)

## Modules
* Glucuronate pathway (uronate pathway) (M00014)

## Diseases
* Familial tumoral calcinosis (H01193)

## Functional classification
* KEGG Orthology (KO) > Brite Hierarchies > Protein families: signaling and cellular processes > Transporters
* KEGG Orthology (KO) > Brite Hierarchies > Protein families: signaling and cellular processes > Exosome
* Enzymes > 3. Hydrolases > 3.2  Glycosylases > 3.2.1  Glycosidases, i.e. enzymes that hydrolyse O- and S-glycosyl compounds > 3.2.1.31  beta-glucuronidase
* Transporters > Other transporters > Accessory factors involved in transport
* Exosome > Exosomal proteins > Exosomal proteins of other body fluids (saliva and urine)

This ortholog is klotho.
KEGG ortholog K14756
Symbol: KL
EC: 3.2.1.31

## Genes in model organisms
* Homo sapiens (human): KL
* Mus musculus (house mouse): Kl
* Rattus norvegicus (rat): Kl
* Danio rerio (zebrafish): kl

## Cross-references
* GO: 0004566
* TC: 8.A.49.1.1
* CAZy: GH1

## References
* Lewin E and Olgaard K. Klotho, an important new factor for the activity of Ca2+ channels, connecting calcium homeostasis, ageing and uraemia. Nephrol Dial Transplant 21:1770-2 (2006) doi:10.1093/ndt/gfl178
* Kuro-o M et al. Mutation of the mouse klotho gene leads to a syndrome resembling ageing. Nature 390:45-51 (1997) PMID:9363890
* Mori K et al. Disruption of klotho gene causes an abnormal energy homeostasis in mice. Biochem Biophys Res Commun 278:665-70 (2000) doi:10.1006/bbrc.2000.3864
